# A3 receptor
Class: G protein-coupled receptor
Family: Adenosine receptors
Genes: human ADORA3; mouse Adora3; rat Adora3

Ligands:
- Endogenous: adenosine (agonist, non-selective; pKi 5.2; rat; PMID 14662005)
- Endogenous: adenosine (agonist, non-selective; pKi 6.5; human; PMID 15822182, 7746802, 14662005)
- Approved drug: regadenoson (agonist, selective; pKi 5.0; human; PMID 16518376)
- Approved drug: caffeine (antagonist, non-selective; pKi 4.9; human)
- Approved drug: caffeine (antagonist, non-selective; pKi 4.0; rat; PMID 19569717)
- Approved drug: istradefylline (antagonist, selective; pKi 5.3; human; PMID 21303899)
- Approved drug: nicardipine (antagonist; pKi 5.5; human; PMID 8709132)
- Approved drug: theophylline (antagonist; pKi 4.1-4.7; human; PMID 9459566)
- Approved drug: theophylline (antagonist, non-selective; pKi 4.0-4.1; rat; PMID 8022403, 7632796)
- (R,S)-PHPNECA (agonist, full agonist; pKi 9.4; human; PMID 12109910)
- (R)-PIA (agonist, full agonist, selective; pKi 6.6-6.8; rat; PMID 7929142, 8441759)
- (R)-PIA (agonist, full agonist, selective; pKi 7.1-8.1; human; PMID 8234299, 15476669, 9459566, 10779381, 9364471)
- (S)-PIA (agonist, full agonist; pKi 6.3-7.4; human; PMID 8234299, 9459566, 10779381)
- 2'-Me-CCPA (agonist, selective; pKi 5.3; rat; PMID 9572897)
- 2-chloroadenosine (agonist, non-selective; pKi 5.7; rat; PMID 8022403)
- 2-hexynyl-NECA (agonist, full agonist; pKi 8.6; human; PMID 12109910)
- 2-phenylethylyl-adenosine derivative (agonist, selective; pKi 9.4; human; PMID 19839592)
- AB-MECA (agonist, full agonist; pKi 7.7; human; PMID 9459566, 10779381)
- BAY 60-6583 (agonist, selective; pKi 5.0; human; PMID 17632123)
- CCPA (agonist, selective; pKi 6.6; rat)
- CCPA (agonist, full agonist, selective; pKi 7.4; human; PMID 9459566, 16518376)
- CGS 21680 (agonist, selective; pKi 6.2; rat)
- CGS 21680 (agonist, full agonist, selective; pKi 6.0-7.2; human; PMID 15476669, 9459566, 10779381, 15267242, 16518376)
- CP608,039 (agonist, selective; pKi 8.2; human; PMID 12919933)
- Cl-IB-MECA (agonist, selective; pKi 9.5; rat)
- Cl-IB-MECA (agonist, selective; pKi 9.7; mouse)
- Cl-IB-MECA (agonist, full agonist, selective; pKi 8.0-8.9; human; PMID 10731034, 9364471, 7932588)
- GS9667 (agonist, selective; pKi 6.0; human; PMID 19012505)
- HEMADO (agonist, selective; pKi 9.0; human; PMID 12109910, 17126322)
- I-ABA (agonist, full agonist; pKi 8.0; human; PMID 8234299)
- MPC-MECA (agonist, full agonist; pKi 6.8; human; PMID 10779381)
- MRE 3008F20 (agonist, full agonist; pKi 8.0; human; PMID 10779381)
- MRS3558 (agonist, selective; pKi 9.5; human; PMID 16518376)
- MRS3558 (agonist, selective; pKi 8.8; mouse)
- MRS3558 (agonist, selective; pKi 9.0; rat)
- MRS5151 (agonist, selective; pKi 7.6; mouse; PMID 18424135)
- MRS5151 (agonist, selective; pKi 8.6; human; PMID 18424135)
- MRS5698 (agonist, selective; pKi 8.5; human; PMID 22559880)
- MRS5980 (agonist, full agonist, selective; pEC50 8.7; human; PMID 39022354)
- N(6)-cyclohexyladenosine (agonist, selective; pKi 6.0; human; PMID 8617970)
- N(6)-cyclohexyladenosine (agonist, selective; pKi 6.8; rat; PMID 8022403)
- NECA (agonist, full agonist, non-selective; pKi 6.6-6.9; rat; PMID 7929142)
- NECA (agonist, full agonist; pKi 7.5-8.4; human; PMID 8234299, 15476669, 10779381, 15267242, 9364471, 14662005)
- PENECA (agonist, full agonist; pKi 8.2; human; PMID 12109910)
- TCPA (agonist, selective; pKi 6.2; human; PMID 12672250)
- [125I]AB-MECA (agonist, full agonist; pKd 9.0-9.1; human; PMID 9933143, 10779381)
- [125I]AB-MECA (agonist, full agonist; pKd 8.9; rat; PMID 7929142)
- [125I]APNEA (agonist, full agonist; pKd 7.8; human; PMID 1323836)
- [3H]HEMADO (agonist, full agonist; pKd 9.0; human; PMID 17126322)
- [3H]NECA (agonist, full agonist; pKd 7.9-8.2; human; PMID 9459566, 11705449)
- apadenoson (agonist, selective; pKi 7.3; human; PMID 16518376)
- binodenoson (agonist, selective; pKi 6.0; human; PMID 16518376)
- compound 6c [PMID: 34435786] (agonist; pKi 8.6; human; PMID 34435786)
- cyclopentyladenosine (agonist, full agonist, selective; pKi 7.0-7.4; human; PMID 8234299, 15476669, 9459566, 16518376)
- piclidenoson (agonist, full agonist, selective; pKi 8.7-9.2; human; PMID 9459566, 10779381, 11705449, 8126704)
- LUF6000 (allosteric modulator, positive; human; PMID 16722654)
- LUF6096 (allosteric modulator, positive; human; PMID 19161279)
- MRS8054 (allosteric modulator, positive; human; PMID 36367749)
- MRS8247 (allosteric modulator, positive; pEC50 4.8; human; PMID 38959401)
- ATL802 (antagonist, selective; pKi 5.0; mouse; PMID 10737749)
- ATL802 (antagonist, selective; pKi 6.0; human; PMID 10737749)
- BW-A1433 (antagonist; pKi 7.3; human; PMID 8234299)
- BW-A1433 (antagonist; pKi 7.4; rat; PMID 7929142)
- CA200645 (antagonist, selective; pKi 8.2; human; PMID 33313997)
- CGS 15943 (antagonist; pKi 7.0-7.9; human; PMID 9459566, 9933143, 10779381, 8863790)
- CSC (antagonist, selective; pKi 5.0; rat; PMID 8022403)
- CVT-6883 (antagonist, selective; pKi 6.0; human; PMID 18321039)
- DPCPX (antagonist, selective; pKi 4.4-7.6; rat; PMID 7929142, 16902942, 9351976)
- DPCPX (antagonist, selective; pKi 5.4-6.6; human; PMID 8234299, 9459566, 10779381, 16902942, 11906291, 9351976)
- FK-453 (antagonist, selective; pKi 5.0; human; PMID 16518376)
- I-ABOPX (antagonist; pKi 7.7; human; PMID 8234299)
- KF26777 (antagonist, selective; pKi 9.7; human; PMID 12063073)
- LAS38096 (antagonist, selective; pKi 6.0; human; PMID 17469811, 20137946)
- LJ-4517 (antagonist; pKi 7.8; human; PMID 35977382)
- LUF5981 (antagonist, selective; pKi 6.2; human; PMID 17300165)
- LUF7602 (antagonist, selective; pKi 8.0; human; PMID 30869893)
- MRE 2029F20 (antagonist, selective; pKi 6.0; human; PMID 14998332)
- MRE 3008F20 (antagonist; pKi 9.0-9.5; human; PMID 16219300, 10779381, 16518376)
- MRE 3010F20 (antagonist; pKi 9.3; human; PMID 10779381)
- MRS1041 (antagonist; pKi 6.4; human; PMID 8691424)
- MRS1042 (antagonist; pKi 6.5; human; PMID 8691424)
- MRS1067 (antagonist; pKi 6.2; human; PMID 8691424, 9364471)
- MRS1088 (antagonist; pKi 6.1; human; PMID 8691424)
- MRS1093 (antagonist; pKi 6.1; human; PMID 8691424)
- MRS1097 (antagonist; pKi 7.0; human; PMID 9364471, 8709132)
- MRS1177 (antagonist; pKi 8.5; human; PMID 8863790)
- MRS1186 (antagonist; pKi 8.1; human; PMID 8863790)
- MRS1191 (antagonist, selective; pKi 5.8; rat; PMID 9703464)
- MRS1191 (antagonist, selective; pKi 7.5; human; PMID 9364471, 8917655)
- MRS1220 (antagonist, selective; pKi 8.2-9.2; human; PMID 9364471, 8863790, 16553647, 11226132)
- MRS1476 (antagonist; pKi 7.7; human; PMID 9703464)
- MRS1486 (antagonist; pKi 7.5; human; PMID 9703464)
- MRS1505 (antagonist; pKi 8.1; human; PMID 9703464)
- MRS1523 (antagonist, selective; pKi 7.7; human; PMID 9703464)
- MRS1523 (antagonist, selective; pKi 6.1; mouse)
- MRS1523 (antagonist, selective; pKi 7.0; rat)
- MRS1754 (antagonist, selective; pKi 6.2; human; PMID 10737749)
- MRS7799 (antagonist; pKd 9.3; human; PMID 35450351)
- MRS928 (antagonist; pKi 5.9; human; PMID 8691424)
- MSX-2 (antagonist, selective; pKi 5.0; human; PMID 10669571)
- PSB-10 (antagonist, selective; pKi 9.4; human; PMID 12139454)
- PSB-11 (antagonist, selective; pKd 8.3; human; PMID 11814828)
- PSB-11 (antagonist, selective; pKi 8.6; human; PMID 12517430)
- PSB1115 (antagonist, selective; pKi 5.0; human; PMID 11906291)
- PSB36 (antagonist, selective; pKi 5.6; human; PMID 16902942)
- PSB36 (antagonist, selective; pKi 5.2; rat; PMID 16902942)
- PSB603 (antagonist, selective; pKi 5.0; human; PMID 19569717)
- SCH 58261 (antagonist, selective; pKi 5.9; human; PMID 16518376)
- SCH442416 (antagonist, selective; pKi 5.0; human; PMID 16518376)
- ST-1535 (antagonist, selective; pKi 6.0; human; PMID 16250647)
- VUF5574 (antagonist, selective; pKi 8.4; human; PMID 10841801)
- VUF8504 (antagonist; pKi 7.8; human; PMID 9767637)
- VUF8507 (antagonist; pKi 6.7; human; PMID 9767637)
- ZM-241385 (antagonist, selective; pKi 6.1; human; PMID 16518376)
- [3H]MRE 3008F20 (antagonist; pKd 9.1; human; PMID 10779381, 10698437)
- [3H]PSB-11 (antagonist; pKd 8.3; human; PMID 11814828)
- derenofylline (antagonist, selective; pKi 6.7; human; PMID 17558436)
- dexniguldipine (antagonist; pKi 5.7; human; PMID 8709132)
- flavanone (antagonist; pKi 4.3; human; PMID 8691424)
- flavone (antagonist; pKi 4.8; human; PMID 8691424)
- galangin (antagonist; pKi 5.5; human; PMID 8691424)
- preladenant (antagonist, selective; pKi 6.0; human; PMID 18221214)
- rolofylline (antagonist, selective; pKi 5.4; human; PMID 17125264)
- sakuranetin (antagonist; pKi 5.5; human; PMID 8691424)
- tonapofylline (antagonist, selective; pKi 5.0; human; PMID 17125264)
- vipadenant (antagonist, selective; pKi 6.0; human; PMID 19072055)
- visnagin (antagonist; pKi 4.2; human; PMID 8691424)
- xanthine amine congener (antagonist; pKi 7.7; rat; PMID 7929142)
- xanthine amine congener (antagonist; pKi 7.0-7.4; human; PMID 8234299, 9459566, 10779381)